Reactions of EC class 3.1.25 outside named pathways (BKMS-react)

1. DNA with cyclobutane pyrimidine dimer + H2O = 5'-phospho-[DNA]
   enzyme: deoxyribonuclease (pyrimidine dimer) (EC 3.1.25.1)
   note: natural substrates, nucleotide
   ids: MetaCyc 3.1.25.1-RXN
2. DNA containing a recognition site + H2O + GTP = cleaved DNA + GDP + phosphate
   enzyme:  (EC 3.1.25)
   note: natural substrates, generic, nucleotide
   ids: MetaCyc RXN0-2941